IAPP
Type: protein
Organism: Homo sapiens
Identifier: P10997
Protein name: Islet amyloid polypeptide

Curated causal relations that act on it:
PCSK1 (Neuroendocrine convertase 1) up-regulates the activity of IAPP by cleavage at Lys72 (VGSNTYGkRNAVEVL).
  Evidence (PMID 10931181; in vitro): The processing of proinsulin to insulin occurs in the secretory granules at the C-terminal end of pairs of basic amino acids, Arg31-Arg32 and Lys64-Arg65 [9,10]. Following cleavage, by the prohormone convertases, PC3 (also known as PC1) and PC2, the pair of basic amino acids are removed rapidly by carboxypeptidase E (CPE) to produce the mature insulin molecule

PCSK2 (Neuroendocrine convertase 2) up-regulates the activity of IAPP by cleavage at Arg33 (ESHQVEKrKCNTATC).
  Evidence (PMID 10931181; in vitro): The processing of proinsulin to insulin occurs in the secretory granules at the C-terminal end of pairs of basic amino acids, Arg31-Arg32 and Lys64-Arg65 [9,10]. Following cleavage, by the prohormone convertases, PC3 (also known as PC1) and PC2, the pair of basic amino acids are removed rapidly by carboxypeptidase E (CPE) to produce the mature insulin molecule